Benzbromarone
Rattus norvegicus, Comparative Toxicogenomics Database, MeSH D001553

Benzbromarone affects the expression of mRNA:
- Abcb1a, Abcc6, Abcg5, Abhd1, Abhd14b, Abhd17a, Acaca, Acadl, Aco1, Aco2, Acot12, Acot4, Adam15, Add1, Adh4, Adtrp, Afm, Agt, Agtr1a, Akr1a1, Akr7a2, Akr7a3, Aldh1a1, Aldh1a7, Aldh2, Alkbh7, Ap2m1, Apcs, Apoa4, Apoh, Apool, Arg1, Arl6ip1, Asgr2, Atf5, Atp5f1e, Atp6ap2, Atp6v1a, Atp6v1f, Baat, Bcl6b, Bltp3b, Bmf, Bnip3, Btf3, C1qbp, C1s, C2cd2, C4bpa, C7, C8b, Ca2, Cadps2, Caprin1, Ca3, Casp3, Cbr1, Cdo1, Cept1, Ces2, Cfi, Chp1, Cisd1, Clcn4, Clpp, Clptm1l, Cmbl, Cmpk1, Copg1, Cops4, Coq3, Cox4i1, Cpn1, Cpq, Crem, Csnk2b, Csrp1, Ctnna1, Cyp2a1, Cyp2b2, Cyp2b3, Cyp2d3, Cyp2d4, Cyp2f4, Cyp2j4, Cyp2t1, Cyp3a23-3a1, Cyp3a9, Cyp4a8, Cyp4f6, Dbi, Dcaf11, Dcxr, Decr1, Dexi, Dgat1, Dhcr24, Dhrs4, Dhrs7b, Dhx16, Dmac2l, Dnajc3, Dpp4, Dpyd, Ears2, Echs1, Eci1, Eci2, Eef1g, Ehhadh, Eif4a2, Eif4ebp1, Eif4h, Enc1, Eno1, Enpep, Enpp1, Epcam, Erp29, Esd, Etfb, Faah, Fads2, Fbp1, Fdft1, Fdps, Fdx2, Fmo1, Gamt, Gapdh, Gbe1, Gchfr, Ggh, Gjb1, Gpld1, Gpx1, Gpx4, Grina, Grpel1, Gstt1, Gtf2h5, Gulo, Gzma, H3f3b, Hal, Hao2, Hba-a2, Hbb-b1, Hdc, Hgd (PMID 19483382)
- Hmgn1, Hprt1, Hps5, Hsd17b4, Hsdl2, Htra1, Igf1, Igfals, Igfbp2, Impa1, Inhbe, Isyna1, Itih4, Jak1, Kdelr2, Kdr, Krt8, Lcat, Lcmt1, Lipc, Lox, Lrp3, Man2b1, Map2k2, Masp2, Me1, Mmut, Mro, Mrpl2, Mrpl9, Myadm, Mycbp2, Myo1d, Naa38, Nap1l1, Nat8, Ndrg2, Ndufs5, Ndufv3, Neu2, Nfx1, Nipal2, Nit1, Nme2, Nr1i3, Nr3c1, Oaf, Obp3, Ogdh, Olr59, Ostc, Otc, Pabpc4, Paics, Pccb, Pcsk6, Pctp, Pc, Pdcl3, Pdia3, Pdia6, Pex19, Pgam1, Pgrmc1, Phyh, Pigp, Pklr, Plbd1, Plg, Pls3, Pon2, Ppdpf, Prdx2, Prdx6, Proc, Prpsap1, Psma6, Psmb1, Psmb3, Psmc1, Psmc3, Psmc5, Psmd1, Psmd4, Ptms, Ptprf, Pttg1ip, Pygl, Pzp2, Rab5if, Rida, Rnase4, Rnf103, Rnps1, Rpl11, Rpl13, Rpl15, Rpl17, Rpl23, Rpl3, Rpl32, Rpl4, Rpn2, Rps14, Rps18, Rps19, Rps20, Rps3a, Rps6, Rps8, Rras2, RT1-S3, S1pr1, Sbspon, Sdc2, Sdhc, Sdhd, Serinc3, Serpina1, Serpina10, Serpina4, Serpinf2, Sfxn1, Shmt2, Slc22a1, Slc23a1, Slc25a13, Slc25a3, Slc27a2, Slc39a8, Slc46a1, Slc66a2, Slc6a6, Slco1a1, Sppl2a, Srm, Srprb, Ssx2ip, St3gal6, St6gal1, Suclg1, Surf4, Synj2bp, Tgfbi, Thnsl2, Timm21, Tkfc, Tmbim1, Tmbim6, Tmco1 (PMID 19483382)
- Tmed2, Tmed7, Tmem123, Tmem97, Txn1, Txnl1, Uba52, Ube2n, Ufd1, Ugt1a1, Uqcr11, Vnn1, Wdr26, Ywhag, Zdhhc23, Zwint (PMID 19483382)

Benzbromarone results in decreased activity of protein:
- Akr1b15 (PMID 18845131)

Benzbromarone results in increased activity of protein:
- Cat (PMID 2260096)

Interactions in context:
- [Benzbromarone results in decreased activity of ABCC2 protein] inhibits the reaction [Glucose results in increased secretion of S-(2,4-dinitrophenyl)glutathione] (PMID 19782883)
- [Benzbromarone results in decreased activity of ABCC2 protein] which results in decreased secretion of Rosuvastatin Calcium (PMID 19853032)
- Benzbromarone inhibits the reaction [SLC22A12 protein affects the transport of Uric Acid] (PMID 21074513)
